Candidate Homo sapiens genes, from OCR of the figure and alias matching: INO80, MYC, XRN1, UPF1

Caption: a Chromatin environment. a The transcription of lncRNAs is associated with a distinct chromatin signature. Their promoters are often marked by active enhancer and promoter-associated histone modifications, such as histone H3 lysine 4 trimethylation (H3K4me3) and H3 lysine 27 acetylation (H3K27ac). The chromatin remodeling complexes Swr1, Isw2, and Ino80 are implicated in modulating the chromatin landscape at these sites, potentially influencing lncRNA transcriptional accessibility. TSS, transcription start site. b Transcriptional initiation and direction. Initiation of lncRNA transcription is characterized by the phosphorylation of tyrosine 1 on the RNA Polymerase II (Pol II) C-terminal domain (CTD) and enrichment of histone marks like H3 lysine 56 acetylation (H3K56ac), particularly for antisense transcripts. This process, which often yields antisense transcripts and enhancer RNAs (eRNAs), is promoted by the SWI/SNF chromatin remodeling complex but is antagonized by the chromatin assembly factor CAF-1. c Transcriptional elongation. The elongation phase of lncRNA transcription is regulated by factors such as DICER1 and the oncoprotein MYC, which can influence the progression and stability of RNA Polymerase II along the gene body. d Splicing versus polyadenylation. Bidirectional promoters often lead to the production of a protein-coding mRNA in the cis-orientation and a lncRNA in the trans-orientation. The positioning of U1 splicing signals and poly(A) signals favors the splicing and maturation of the cis-oriented mRNA, while the trans-oriented lncRNA transcript is more likely to undergo early cleavage and polyadenylation, limiting its length and potential to be processed as a mRNA. e Localization. LncRNAs exhibit diverse subcellular localizations, which are closely linked to their functional mechanisms. They can be found associated with chromatin, within specific subnuclear domains (e.g., nucleoli, nuclear speckles), in the nucleoplasm, or exported to the cytoplasm. f Degradation. Many lncRNAs are rapidly turned over. Nuclear surveillance pathways, involving complexes such as TRAMP and the nuclear exosome, target and degrade aberrant or transient transcripts. Key players in nuclear termination and degradation include the Nrd1-Nab3-Sen1 complex. In the cytoplasm, lncRNAs can be subjected to degradation pathways typically associated with mRNAs, including 5’ decapping followed by exonucleolytic digestion by Xrn1, or nonsense-mediated decay (NMD). CBC, cap-binding complex
Paper: Unraveling the mechanisms of LncRNAs in cervical cancer: a comprehensive review. Lusheng Liu, et al. Cell Death Discov. 2026;12(NA). PMC12848054, F1
Pathway figure: Active life cycle of long non-coding RNAs (lncRNAs) -birth, survival, and death
